# 6-Hydroxymellein
KEGG compound C02379

Properties
  Formula: C10H10O4
  Exact mass: 194.0579
  Mol weight: 194.18

Reactions
  S-Adenosyl-L-methionine + 6-Hydroxymellein <=> S-Adenosyl-L-homocysteine + 6-Methoxymellein (R03934, EC 2.1.1.108)

Cross-references
  PubChem: 5421
  ChEBI: 16368
  KNApSAcK: C00000554
  J-GLOBAL: J500.131E
